Dapk3: innate immunity interactions
Curated in InnateDB. Organism: Mus musculus.

- Dapk3 physically interacts with Stat3 (physical interaction). two hybrid, PMID 16219639